# Secreted
Organism: Homo sapiens
Source: UniProt keyword, keyword

Members (2132):
1. 2, A1BG, A2M, A2ML1, A8MTW9, A8MUN3, AADACL2, ABCB6, ABHD15, ABHD18, ABI3BP, ABO, ACAN, ACE, ACE2, ACHE, ACP3, ACP7, ACRBP, ADA2, ADAM12, ADAM23, ADAM28, ADAM9, ADAMDEC1, ADAMTS1, ADAMTS10, ADAMTS12, ADAMTS13, ADAMTS14, ADAMTS15, ADAMTS16, ADAMTS17, ADAMTS18, ADAMTS19, ADAMTS2, ADAMTS20, ADAMTS3, ADAMTS4, ADAMTS5, ADAMTS6, ADAMTS7, ADAMTS8, ADAMTS9, ADAMTSL1, ADAMTSL2, ADAMTSL3, ADAMTSL4, ADAMTSL5, ADCYAP1
2. ADGRB1, ADGRB2, ADGRE3, ADGRE4P, ADGRE5, ADGRF1, ADGRG1, ADIPOQ, ADISSP, ADM, ADM2, ADM5, ADPGK, AEBP1, AFM, AFP, AGER, AGGF1, AGR2, AGRN, AGRP, AGT, AHSG, AIMP1, AKR1B10, ALB, ALCAM, ALKAL1, ALKAL2, AMBN, AMBP, AMELX, AMELY, AMH, AMN, AMTN, AMY1A, AMY1B, AMY1C, AMY2A, AMY2B, ANG, ANGPT1, ANGPT2, ANGPT4, ANGPTL1, ANGPTL2, ANGPTL3, ANGPTL4, ANGPTL5
3. ANGPTL6, ANGPTL7, ANGPTL8, ANOS1, ANTXR2, ANXA1, ANXA2, ANXA2P2, AOAH, AOC1, APCS, APELA, APLN, APOA1, APOA2, APOA4, APOA5, APOB, APOC1, APOC2, APOC3, APOC4, APOD, APOE, APOF, APOH, APOL1, APOL4, APOM, APOO, APP, ARSF, ARSI, ARSJ, ARSK, ART5, ARTN, ASAH1, ASAH2, ASGR1, ASIP, ASPN, ATRN, AVP, AZGP1, B2M, B3GAT1, B4GALT1, B4GALT4, BAG6
4. BAGE, BAGE2, BAGE3, BAGE4, BAGE5, BCAN, BCHE, BDNF, BGLAP, BGN, BMP1, BMP10, BMP15, BMP2, BMP3, BMP4, BMP5, BMP6, BMP7, BMP8A, BMP8B, BMPER, BPI, BPIFA1, BPIFA2, BPIFA3, BPIFA4P, BPIFB1, BPIFB2, BPIFB3, BPIFB4, BPIFB6, BPIFC, BRINP2, BRINP3, BSPH1, BTBD17, BTC, BTD, BTN1A1, C14orf93, C15orf61, C16orf89, C17orf67, C17orf99, C1QA, C1QB, C1QBP, C1QC, C1QL1
5. C1QL2, C1QL3, C1QL4, C1QTNF1, C1QTNF12, C1QTNF2, C1QTNF3, C1QTNF4, C1QTNF5, C1QTNF6, C1QTNF7, C1QTNF8, C1QTNF9, C1QTNF9B, C1R, C1RL, C1S, C1orf54, C2, C22orf39, C2orf66, C3, C3orf33, C4A, C4B, C4BPA, C4BPB, C5, C5orf46, C6, C6orf120, C6orf15, C7, C8A, C8B, C8G, C9, C9orf72, CA11, CA6, CALCA, CALCB, CALR, CALU, CAMP, CARTPT, CASP4, CASP7, CBLIF, CBLN1
6. CBLN2, CBLN3, CBLN4, CCBE1, CCDC126, CCDC134, CCDC3, CCDC80, CCER2, CCK, CCL1, CCL11, CCL13, CCL14, CCL15, CCL16, CCL17, CCL18, CCL19, CCL2, CCL20, CCL21, CCL22, CCL23, CCL24, CCL25, CCL26, CCL27, CCL28, CCL3, CCL3L1, CCL4, CCL4L1, CCL5, CCL7, CCL8, CCN1, CCN2, CCN3, CCN4, CCN5, CCN6, CD14, CD160, CD163, CD163L1, CD164, CD177, CD200R1, CD209
7. CD274, CD300H, CD300LD-AS1, CD40, CD40LG, CD44, CD48, CD55, CD59, CD5L, CD6, CD63, CD74, CD8A, CD8B, CD9, CD99L2, CDCP1, CDNF, CDSN, CEACAM1, CEACAM16, CECR9, CEL, CELA1, CELA2A, CELA2B, CELF2-AS1, CEMIP, CER1, CES1P1, CES4A, CES5A, CETP, CFB, CFC1, CFC1B, CFD, CFH, CFHR1, CFHR2, CFHR3, CFHR4, CFHR5, CFI, CFP, CGA, CGB1, CGB2, CGB7
8. CGB8, CGREF1, CHAD, CHADL, CHGA, CHGB, CHI3L1, CHI3L2, CHIA, CHID1, CHIT1, CHL1, CHLSN, CHRD, CHRDL1, CHRDL2, CHST9, CHSY1, CILP, CILP2, CIROZ, CKLF, CLCA1, CLCA2, CLCA4, CLCF1, CLEC11A, CLEC18A, CLEC18B, CLEC18C, CLEC19A, CLEC3A, CLEC3B, CLEC4M, CLIC3, CLPS, CLPSL1, CLPSL2, CLU, CLUL1, CMA1, CNDP1, CNMD, CNPY4, CNTN4, CNTNAP3, COCH, COL10A1, COL11A1, COL11A2
9. COL12A1, COL14A1, COL15A1, COL16A1, COL17A1, COL18A1, COL19A1, COL1A1, COL1A2, COL20A1, COL21A1, COL22A1, COL24A1, COL26A1, COL27A1, COL28A1, COL2A1, COL3A1, COL4A1, COL4A2, COL4A3, COL4A4, COL4A5, COL4A6, COL5A1, COL5A2, COL5A3, COL6A1, COL6A2, COL6A3, COL6A5, COL6A6, COL7A1, COL8A1, COL8A2, COL9A1, COL9A2, COL9A3, COLEC10, COLEC11, COMP, COPA, CORIN, CORT, CP, CPA1, CPA2, CPA4, CPA5, CPA6
10. CPAMD8, CPB1, CPB2, CPE, CPN1, CPN2, CPQ, CPXM1, CPXM2, CPZ, CR1L, CRB1, CRB2, CREG1, CREG2, CRH, CRHBP, CRIM1, CRIPTO, CRISP2, CRISP3, CRISPLD1, CRISPLD2, CRLF1, CRLF2, CRP, CRTAC1, CRTAP, CRYAB, CSF1, CSF2, CSF2RA, CSF3, CSF3R, CSH1, CSH2, CSHL1, CSN1S1, CSN2, CSN3, CSPG5, CST1, CST11, CST2, CST3, CST4, CST5, CST6, CST7, CST8
11. CST9, CST9L, CST9LP1, CSTL1, CTF1, CTHRC1, CTRB1, CTRB2, CTSB, CTSD, CTSG, CTSK, CTSL, CTSS, CX3CL1, CXADR, CXCL1, CXCL10, CXCL11, CXCL12, CXCL13, CXCL14, CXCL16, CXCL17, CXCL2, CXCL3, CXCL5, CXCL6, CXCL8, CXCL9, CYB5D2, CYTL1, DAG1, DAND5, DAO, DBH, DCD, DCN, DDR1, DEAF1, DEFA1B, DEFA3, DEFA4, DEFA5, DEFA6, DEFB1, DEFB103B, DEFB104A, DEFB105A, DEFB106B
12. DEFB107B, DEFB108A, DEFB108B, DEFB109B, DEFB109C, DEFB109D, DEFB110, DEFB112, DEFB113, DEFB114, DEFB115, DEFB116, DEFB118, DEFB119, DEFB121, DEFB123, DEFB124, DEFB125, DEFB126, DEFB127, DEFB128, DEFB129, DEFB130A, DEFB130B, DEFB131A, DEFB131B, DEFB132, DEFB133, DEFB134, DEFB135, DEFB136, DEFB4A, DHH, DHRS11, DHRS13, DHRS4L2, DHRSX, DIPK2A, DIPK2B, DKK1, DKK2, DKK3, DKK4, DKKL1, DMBT1, DMKN, DMP1, DNASE1, DNASE1L2, DNASE1L3
13. DPP4, DPP7, DPT, DRAXIN, DSCAM, DSPP, EBI3, ECM1, ECM2, ECRG4, EDA, EDDM13, EDDM3A, EDDM3B, EDIL3, EDN1, EDN2, EDN3, EFEMP1, EFEMP2, EFNA1, EFNA4, EGFL6, EGFL7, EGFL8, EGFLAM, EGFR, ELN, ELSPBP1, EMC10, EMCN, EMID1, EMILIN1, EMILIN2, EMILIN3, ENAM, ENDOD1, ENDOU, ENHO, ENOX1, ENOX2, ENPP1, ENPP2, ENPP3, ENPP5, ENTPD5, ENTPD6, EPCIP, EPDR1, EPGN
14. EPHA10, EPHA3, EPHB6, EPO, EPOR, EPPIN, EPYC, ERBB3, EREG, ERFE, ERO1A, ERVH48-1, ERVMER34-1, ESM1, EXOC3-AS1, EXT2, EXTL2, EYS, F10, F11, F12, F13A1, F13B, F2, F3, F5, F7, F8, F9, FABP5, FAM180A, FAM180B, FAM20A, FAM20C, FAM237A, FAM237B, FAM24A, FAM24B, FAM3A, FAM3B, FAM3C, FAM3D, FAP, FAS, FASLG, FBLN1, FBLN2, FBLN5, FBLN7, FBN1
15. FBN2, FBN3, FBXO45, FCAR, FCER2, FCGBP, FCGR3A, FCGR3B, FCMR, FCN1, FCN2, FCN3, FDCSP, FETUB, FGA, FGB, FGF1, FGF10, FGF16, FGF17, FGF18, FGF19, FGF2, FGF20, FGF21, FGF22, FGF23, FGF3, FGF4, FGF5, FGF6, FGF7, FGF8, FGF9, FGFBP1, FGFBP2, FGFBP3, FGFR2, FGFR3, FGFR4, FGG, FGL1, FGL2, FIBIN, FJX1, FKRP, FLRT1, FLRT2, FLRT3, FLT1
16. FLT3LG, FLT4, FMOD, FN1, FNDC1, FNDC4, FNDC5, FNDC7, FOLR1, FOLR2, FOLR3, FREM1, FREM3, FRZB, FSHB, FST, FSTL1, FSTL3, FSTL4, FSTL5, FUCA2, FURIN, FUT6, GABBR1, GAL, GALNT1, GALNT2, GALP, GARS1, GAS6, GASK1A, GAST, GATD1, GBP1, GC, GCG, GDF1, GDF10, GDF11, GDF15, GDF2, GDF3, GDF5, GDF6, GDF7, GDF9, GDNF, GFER, GFOD1, GFOD2
17. GFRA4, GGH, GH1, GH2, GHR, GHRH, GHRL, GIP, GKN1, GKN2, GKN3P, GLB1L, GLB1L2, GLDN, GLIPR1L1, GLT1D1, GNAS, GNLY, GNPTG, GNRH1, GNRH2, GP2, GPC1, GPC2, GPC4, GPC5, GPC6, GPHA2, GPHB5, GPI, GPLD1, GPR15LG, GPX3, GPX5, GPX6, GPX7, GREM1, GREM2, GRN, GRP, GSDMD, GSN, GUCA2A, GUCA2B, GZMA, GZMB, GZMK, GZMM, HABP2, HAMP
18. HAPLN1, HAPLN2, HAPLN3, HAPLN4, HBEGF, HCG22, HDGF, HEG1, HGFAC, HHIP, HHIPL1, HHIPL2, HHLA1, HILPDA, HLA-E, HLA-G, HMCN1, HMCN2, HMGB1, HMGB2, HMSD, HNRNPA2B1, HP, HPR, HPSE, HPSE2, HPX, HRG, HSD11B1L, HSP90AB1, HSPA1A, HSPB6, HSPG2, HTN1, HTN3, HTRA1, HTRA3, HTRA4, HYAL1, HYAL3, IAPP, IBSP, ICAM4, ICOS, IDE, IFI30, IFI35, IFNA10, IFNA13, IFNA14
19. IFNA16, IFNA17, IFNA2, IFNA21, IFNA4, IFNA5, IFNA6, IFNA7, IFNA8, IFNAR2, IFNB1, IFNE, IFNG, IFNK, IFNL1, IFNL2, IFNL3, IFNL4, IFNW1, IGF1, IGF2, IGFALS, IGFBP1, IGFBP2, IGFBP3, IGFBP4, IGFBP5, IGFBP6, IGFBP7, IGFBPL1, IGFL1, IGFL2, IGFL3, IGFL4, IGHA1, IGHA2, IGHD, IGHD1-1, IGHE, IGHG1, IGHG2, IGHG3, IGHG4, IGHJ1, IGHM, IGHV1-18, IGHV1-2, IGHV1-24, IGHV1-3, IGHV1-38-4
20. IGHV1-45, IGHV1-46, IGHV1-58, IGHV1-69, IGHV1-69-2, IGHV1-69D, IGHV1-8, IGHV2-26, IGHV2-5, IGHV2-70, IGHV2-70D, IGHV3-11, IGHV3-13, IGHV3-15, IGHV3-16, IGHV3-20, IGHV3-21, IGHV3-23, IGHV3-30, IGHV3-30-3, IGHV3-30-5, IGHV3-33, IGHV3-35, IGHV3-38, IGHV3-38-3, IGHV3-43, IGHV3-43D, IGHV3-48, IGHV3-49, IGHV3-53, IGHV3-64, IGHV3-64D, IGHV3-66, IGHV3-7, IGHV3-72, IGHV3-73, IGHV3-74, IGHV3-9, IGHV4-28, IGHV4-30-2, IGHV4-30-4, IGHV4-31, IGHV4-34, IGHV4-38-2, IGHV4-39, IGHV4-4, IGHV4-59, IGHV4-61, IGHV5-10-1, IGHV5-51
21. IGHV6-1, IGHV7-4-1, IGHV7-81, IGHV8-51-1, IGIP, IGKC, IGKJ1, IGKV1-12, IGKV1-13, IGKV1-16, IGKV1-17, IGKV1-27, IGKV1-33, IGKV1-37, IGKV1-39, IGKV1-5, IGKV1-6, IGKV1-8, IGKV1-9, IGKV1D-12, IGKV1D-13, IGKV1D-16, IGKV1D-17, IGKV1D-33, IGKV1D-37, IGKV1D-39, IGKV1D-42, IGKV1D-43, IGKV1D-8, IGKV2-24, IGKV2-28, IGKV2-29, IGKV2-30, IGKV2-40, IGKV2D-24, IGKV2D-26, IGKV2D-28, IGKV2D-29, IGKV2D-30, IGKV2D-40, IGKV3-11, IGKV3-15, IGKV3-20, IGKV3-7, IGKV3D-11, IGKV3D-15, IGKV3D-20, IGKV3D-7, IGKV4-1, IGKV5-2
22. IGKV6-21, IGKV6D-21, IGKV6D-41, IGLC1, IGLC2, IGLC3, IGLC6, IGLC7, IGLJ1, IGLL1, IGLL5, IGLON5, IGLV1-36, IGLV1-40, IGLV1-44, IGLV1-47, IGLV1-50, IGLV1-51, IGLV10-54, IGLV11-55, IGLV2-11, IGLV2-14, IGLV2-18, IGLV2-23, IGLV2-33, IGLV2-8, IGLV3-1, IGLV3-10, IGLV3-12, IGLV3-16, IGLV3-19, IGLV3-21, IGLV3-22, IGLV3-25, IGLV3-27, IGLV3-32, IGLV3-9, IGLV4-3, IGLV4-60, IGLV4-69, IGLV5-37, IGLV5-39, IGLV5-45, IGLV5-48, IGLV5-52, IGLV6-57, IGLV7-43, IGLV7-46, IGLV8-61, IGLV9-49
23. IGSF1, IGSF10, IHH, IL10, IL11, IL11RA, IL12A, IL12B, IL13, IL15, IL15RA, IL16, IL17A, IL17B, IL17C, IL17D, IL17F, IL17RA, IL17RB, IL17RE, IL17REL, IL18, IL18BP, IL19, IL1A, IL1B, IL1F10, IL1R1, IL1R2, IL1RAP, IL1RL1, IL1RN, IL2, IL20, IL21, IL22, IL22RA2, IL23A, IL24, IL25, IL26, IL27, IL3, IL31, IL32, IL33, IL34, IL36A, IL36B, IL36G
24. IL36RN, IL37, IL4, IL4I1, IL4R, IL5, IL6, IL6R, IL6ST, IL7, IL7R, IL9, IL9R, IMPG1, IMPG2, INHA, INHBA, INHBB, INHBC, INHBE, INS, INSL3, INSL4, INSL5, INSL6, IRX2-DT, ISG15, ISLR, ISM1, ISM2, ITFG1, ITGBL1, ITIH1, ITIH2, ITIH3, ITIH4, ITIH5, ITIH6, ITLN1, ITLN2, ITM2B, IZUMO4, JAM3, JCHAIN, KARS1, KAZALD1, KCNJ5-AS1, KCP, KDR, KERA
25. KIR3DX1, KIRREL3, KISS1, KITLG, KL, KLK10, KLK11, KLK12, KLK13, KLK14, KLK15, KLK3, KLK4, KLK5, KLK6, KLK7, KLK8, KLK9, KLKB1, KNG1, KRT10, KRTDAP, LACRT, LAD1, LAG3, LAIR2, LALBA, LAMA1, LAMA2, LAMA3, LAMA4, LAMA5, LAMB1, LAMB2, LAMB3, LAMB4, LAMC1, LAMC2, LAMC3, LAS2, LBP, LCAT, LCN1, LCN10, LCN12, LCN15, LCN1P1, LCN2, LCN6, LCN8
26. LCN9, LEAP2, LECT2, LEFTY1, LEFTY2, LEG1, LEP, LEPR, LGALS1, LGALS3, LGALS3BP, LGALS7B, LGALS9, LGI1, LGI2, LGI3, LGI4, LHB, LIF, LIFR, LILRA2, LILRA3, LILRA5, LILRB1, LINC00305, LINC03122, LIPC, LIPF, LIPG, LIPH, LIPI, LIPK, LIPM, LIPN, LLCFC1, LNPEP, LOX, LOXL1, LOXL2, LOXL3, LOXL4, LPAL2, LPL, LPO, LRG1, LRP8, LRRC17, LTA, LTBP1, LTBP2
27. LTBP3, LTBP4, LTF, LUM, LUZP2, LY6G5B, LY6G5C, LY6K, LY86, LY96, LYG1, LYG2, LYPD6, LYPD8, LYZ, LYZL1, LYZL2, LYZL4, LYZL6, MAMDC2, MAN2B2, MANF, MAPT, MASP1, MASP2, MATN1, MATN2, MATN3, MATN4, MBL2, MDFIC, MDK, MEGF6, MENT, MEP1B, MEPE, MET, METRN, METRNL, METTL24, MFAP2, MFAP4, MFAP5, MFGE8, MGAT4A, MGAT5, MGP, MIA, MIF, MINPP1
28. MLN, MMEL1, MMP1, MMP10, MMP11, MMP12, MMP13, MMP16, MMP17, MMP19, MMP2, MMP20, MMP21, MMP24, MMP25, MMP26, MMP28, MMP3, MMP7, MMP8, MMP9, MMRN1, MMRN2, MPEG1, MR1, MSLN, MSMB, MSMP, MST1, MST1L, MSTN, MT-RNR1, MT-RNR2, MTCL2, MTRNR2L1, MTRNR2L10, MTRNR2L11, MTRNR2L12, MTRNR2L13, MTRNR2L2, MTRNR2L3, MTRNR2L4, MTRNR2L5, MTRNR2L6, MTRNR2L7, MTRNR2L8, MTRNR2L9, MUC1, MUC13, MUC15
29. MUC16, MUC17, MUC19, MUC2, MUC20, MUC3A, MUC4, MUC5AC, MUC5B, MUC6, MUC7, MUCL1, MUSTN1, MXRA5, MYDGF, MYOC, MZB1, NAMPT, NAPSA, NAXE, NBL1, NCAM1, NCAN, NDFIP1, NDNF, NDP, NECTIN1, NECTIN4, NELL1, NELL2, NENF, NETO1, NGF, NGRN, NHLRC3, NICOL1, NID1, NID2, NINJ1, NLGN1, NLRP3, NMB, NMI, NMS, NMU, NODAL, NOG, NOTCH2NLA, NOTCH2NLB, NOTCH2NLC
30. NOTUM, NPB, NPC2, NPFF, NPIPB15, NPIPB7, NPNT, NPPA, NPPB, NPPC, NPS, NPTX1, NPTX2, NPVF, NPW, NPY, NRCAM, NRG1, NRG2, NRG3, NRG4, NRP1, NRP2, NRTN, NSUN2, NTF3, NTF4, NTN1, NTN3, NTN4, NTN5, NTS, NUCB1, NUCB2, NXPE1, NXPE3, NXPE4, NXPH1, NXPH2, NXPH3, NXPH4, NYX, OAS1, OBP2A, OBP2B, OC90, ODAM, ODAPH, OGN, OLFM1
31. OLFM2, OLFM3, OLFM4, OLFML1, OLFML2A, OLFML2B, OLFML3, OLR1, OMD, OOSP1, OOSP2, OOSP3, OOSP4A, OOSP4B, OPRPN, OPTC, ORM1, ORM2, OSCAR, OSM, OSTN, OTOA, OTOG, OTOGL, OTOL1, OTOR, OTOS, OVCH1, OVCH2, OVOS1, OXT, P0DOX2, P0DOX3, P0DOX4, P0DOX5, P0DOX6, P0DOX7, P0DOX8, P3H1, PAEP, PAM, PAMR1, PAPLN, PAPPA, PAPPA2, PATE1, PATE2, PATE3, PATE4, PCDH12
32. PCDH15, PCDHA1, PCDHA10, PCDHA6, PCOLCE, PCOLCE2, PCSK1N, PCSK2, PCSK5, PCSK6, PCSK9, PCYOX1L, PDCD1LG2, PDCD6IP, PDGFA, PDGFB, PDGFC, PDGFD, PDGFRL, PDYN, PDZD11, PDZD2, PEBP4, PENK, PF4, PF4V1, PGA3, PGA4, PGA5, PGC, PGF, PGLYRP1, PGLYRP2, PGLYRP3, PGLYRP4, PGRMC1, PGRMC2, PI15, PI16, PI3, PIBF1, PIGR, PILRA, PINLYP, PIP, PKD1, PKD1L1-AS1, PKD2, PKDCC, PKHD1
33. PLA1A, PLA2G10, PLA2G12A, PLA2G12B, PLA2G15, PLA2G1B, PLA2G2A, PLA2G2C, PLA2G2D, PLA2G2E, PLA2G2F, PLA2G3, PLA2G5, PLA2G7, PLA2R1, PLAC1, PLAC9, PLAT, PLAU, PLAUR, PLG, PLGLA, PLGLB1, PLOD3, PLTP, PLXDC1, PLXNB1, PM20D1, PMCH, PMEL, PNLIP, PNLIPRP1, PNLIPRP2, PNLIPRP3, PNOC, PODN, PODNL1, POLGARF, POMC, PON1, PON3, POSTN, PPBP, PPIA, PPT1, PPY, PRADC1, PRAP1, PRB1, PRB2
34. PRB3, PRB4, PRELP, PRF1, PRG2, PRG4, PRH2, PRL, PRLH, PRLR, PRNT, PROC, PROK1, PROK2, PROS1, PROZ, PRR27, PRR4, PRSS1, PRSS12, PRSS2, PRSS22, PRSS23, PRSS27, PRSS29P, PRSS3, PRSS33, PRSS35, PRSS36, PRSS37, PRSS38, PRSS3P2, PRSS47P, PRSS48, PRSS51, PRSS53, PRSS54, PRSS57, PRSS58, PRSS8, PRTN3, PRXL2A, PSAP, PSAPL1, PSG1, PSG11, PSG2, PSG3, PSG4, PSG5
35. PSG6, PSG7, PSG8, PSG9, PSORS1C2, PSPN, PTEN, PTGDS, PTH, PTH2, PTHLH, PTN, PTPRJ, PTPRR, PTPRZ1, PTX3, PTX4, PVR, PXDN, PXDNL, PYY, PYY2, PYY3, PZP, Q6UXQ8, Q6UXR6, Q6UXU0, Q6UXV3, Q6UY13, Q6ZRU5, Q71RG6, Q9P1C3, QPCT, QRFP, QSOX1, QSOX2, R3HDML, RAET1E, RAET1G, RARRES1, RARRES2, RBAKDN, RBP3, RBP4, REG1A, REG1B, REG3A, REG3G, REG4, RELN
36. REN, RETN, RETNLB, RLN1, RLN2, RLN3, RNASE1, RNASE10, RNASE11, RNASE12, RNASE13, RNASE3, RNASE4, RNASE6, RNASE7, RNASE8, RNASE9, RNASET2, RNLS, RNPEP, RPTN, RS1, RSPO1, RSPO2, RSPO3, RSPO4, RSPRY1, RTBDN, S100A12, S100A13, S100A4, S100A7, S100A8, S100A9, S100B, SAA1, SAA2, SAA4, SAMD1, SBSN, SBSPON, SCG2, SCG3, SCG5, SCGB1A1, SCGB1C1, SCGB1C2, SCGB1D1, SCGB1D2, SCGB1D4
37. SCGB2A1, SCGB2A2, SCGB2B2, SCGB3A1, SCGB3A2, SCGN, SCN1B, SCPEP1, SCPPPQ1, SCRG1, SCT, SCUBE1, SCUBE2, SCUBE3, SDC1, SDC4, SDCBP, SDF2, SECTM1, SELENOP, SEMA3A, SEMA3B, SEMA3C, SEMA3D, SEMA3E, SEMA3F, SEMA3G, SEMG1, SEMG2, SERPINA1, SERPINA10, SERPINA11, SERPINA12, SERPINA13P, SERPINA3, SERPINA4, SERPINA5, SERPINA6, SERPINA7, SERPINA9, SERPINB1, SERPINB2, SERPINB5, SERPINC1, SERPINE1, SERPINE2, SERPINE3, SERPINF1, SERPINF2, SERPING1
38. SERPINI1, SERPINI2, SFN, SFRP1, SFRP2, SFRP4, SFRP5, SFTA2, SFTA3, SFTPA1, SFTPA2, SFTPB, SFTPC, SFTPD, SHBG, SHH, SIGLEC1, SIGLEC10, SIGLEC6, SIRPD, SLAMF1, SLIT1, SLIT2, SLIT3, SLITRK1, SLPI, SLURP1, SLURP2, SMIM20, SMOC1, SMOC2, SMPD1, SMPDL3A, SMPDL3B, SMR3A, SMR3B, SNCA, SNED1, SNORC, SOD3, SORL1, SOST, SOSTDC1, SPACA3, SPACA5B, SPACA7, SPAG11A, SPAG11B, SPARC, SPARCL1
39. SPATA20, SPATA6, SPINK1, SPINK13, SPINK14, SPINK2, SPINK4, SPINK5, SPINK6, SPINK7, SPINK8, SPINK9, SPINT1, SPINT3, SPINT4, SPOCK1, SPOCK2, SPOCK3, SPON1, SPON2, SPP1, SPP2, SPRR2A, SPX, SRGN, SRPX2, SSBP3-AS1, SSC4D, SSC5D, SSPOP, SST, ST3GAL1, ST3GAL2, ST3GAL3, ST3GAL4, ST6GAL1, ST8SIA2, ST8SIA4, STATH, STC1, STC2, STRCP1, STX1A, SULF1, SULF2, SUSD4, SVBP, SVEP1, TAC1, TAC3
40. TAC4, TAFA1, TAFA3, TAFA4, TAFA5, TCN1, TCN2, TCTN1, TECTA, TECTB, TEK, TEX101, TF, TFF1, TFF2, TFF3, TFPI, TFPI2, TFRC, TG, TGFA, TGFB1, TGFB2, TGFB3, TGFBI, TGFBR2, TGFBR3, TGM2, THBS1, THBS4, THEM6, THNSL2, THPO, THSD1, THSD4, THSD7A, TIMD4, TIMP1, TIMP2, TIMP3, TIMP4, TINAG, TINAGL1, TLL1, TLL2, TMEFF2, TMEM119, TMEM25, TMEM98, TMPRSS11D
41. TMPRSS11E, TMPRSS13, TMPRSS2, TMPRSS4, TMX1, TNC, TNF, TNFAIP6, TNFRSF11B, TNFRSF18, TNFRSF1A, TNFRSF1B, TNFRSF25, TNFRSF6B, TNFSF10, TNFSF11, TNFSF12, TNFSF13, TNFSF13B, TNFSF14, TNFSF15, TNN, TNR, TNXB, TOR2A, TPSAB1, TPSB2, TPSD1, TREM1, TREM2, TREML4, TRH, TSHB, TSKU, TSLP, TSPEAR, TTR, TUB, TUFT1, TULP1, TULP2, TULP3, TWSG1, TXN, TXNDC16, UCMA, UCN, UCN2, UCN3, ULBP2
42. UMOD, USH2A, UTS2, UTS2B, VASH1, VASH2, VASN, VCAM1, VCAN, VEGFA, VEGFB, VEGFC, VEGFD, VGF, VIP, VIT, VMO1, VSTM1, VSTM2A, VSTM4, VTN, VWA1, VWA2, VWA3A, VWA5B1, VWA7, VWC2, VWC2L, VWCE, VWDE, VWF, WFDC1, WFDC10A, WFDC10B, WFDC11, WFDC12, WFDC13, WFDC2, WFDC3, WFDC5, WFDC6, WFDC8, WFDC9, WFIKKN1, WFIKKN2, WIF1, WNT1, WNT10A, WNT10B, WNT11
43. WNT16, WNT2, WNT2B, WNT3, WNT3A, WNT4, WNT5A, WNT5B, WNT6, WNT7A, WNT7B, WNT8A, WNT8B, WNT9A, WNT9B, XCL1, XCL2, XDH, XYLT1, XYLT2, YBX1, ZBED3, ZG16, ZG16B, ZNF22-AS1, ZP1, ZP2, ZP3, ZP4, ZPBP, ZPBP2, ZPLD1